Reaction: H+ + NADPH + O2 + L-Selenomethionine <-> H2O + NADP+ + L-Selenomethionine selenoxide (SABIO-RK)
MetaNetX Reaction: MNXR130165

Rattus norvegicus: flavin-containing monooxygenase (EC 1.14.13.8), Fmo1 (P36365). Source: Oxidative metabolism of seleno-L-methionine to L-methionine selenoxide by flavin-containing monooxygenases (PMID 17173378).
  - L-Selenomethionine + O2 + NADPH + H+ => H2O + L-Selenomethionine selenoxide + NADP+; tissue liver; cofactor FAD; rate law Michaelis-Menten; pH 7.4, 37 °C; Km(L-Selenomethionine) 0.0078 M, Vmax 2e-05 mol s^-1 g^-1, concentration(NADPH) 0.002 M, Vmax/Km(L-Selenomethionine) 0.0025 l g^-1 s^-1, concentration(L-Selenomethionine) 5e-05 to 0.01 M
Rattus norvegicus: flavin-containing monooxygenase (EC 1.14.13.8), Fmo2 (Q6IRI9), Fmo1 (P36365), Fmo3 (Q9EQ76), Fmo5 (Q8K4C0), Fmo4 (Q8K4B7). Source: Oxidative metabolism of seleno-L-methionine to L-methionine selenoxide by flavin-containing monooxygenases (PMID 17173378).
  - H+ + NADPH + L-Selenomethionine + O2 => L-Selenomethionine selenoxide + H2O + NADP+; tissue liver; cofactor FAD; rate law Michaelis-Menten; pH 7.4, 37 °C; Vmax 7.333e-07 ± 1.333e-07 mol s^-1 g^-1, concentration(unknown compound) 0.6 to 2 mg/ml, Vmax/Km(L-Selenomethionine) 0.00085 ± 0.0001667 l g^-1 s^-1, Km(L-Selenomethionine) 0.00091 ± 0.00029 M, concentration(NADPH) 0.002 M, concentration(L-Selenomethionine) 5e-05 to 0.01 M
Rattus norvegicus: flavin-containing monooxygenase (EC 1.14.13.8), Fmo3 (Q9EQ76). Source: Oxidative metabolism of seleno-L-methionine to L-methionine selenoxide by flavin-containing monooxygenases (PMID 17173378).
  - H+ + O2 + NADPH + L-Selenomethionine => L-Selenomethionine selenoxide + NADP+ + H2O; tissue liver; cofactor FAD; rate law Michaelis-Menten; pH 7.4, 37 °C; Km(L-Selenomethionine) 0.00011 M, Vmax/Km(L-Selenomethionine) 0.04167 l g^-1 s^-1, concentration(L-Selenomethionine) 5e-05 to 0.01 M, Vmax 4.667e-06 mol s^-1 g^-1, concentration(NADPH) 0.002 M